Reaction: UTP + Fructose <-> UDP + Fructose 6-phosphate (SABIO-RK)

Solanum tuberosum: fructokinase (EC 2.7.1.4).
  - UTP + Fructose => UDP + Fructose 6-phosphate; rate law Michaelis-Menten; pH 8.5, 25 °C; Vmax 7.167e-05 katal g^-1, Km(UTP) 0.000243 M, concentration(Fructose) 0.002 M, Vmax/Km(UTP) 0.295 katal M^-1 g^-1
  - Fructose + UTP => Fructose 6-phosphate + UDP; rate law Michaelis-Menten; pH 8.5, 25 °C; Km(UTP) 0.000321 M, concentration(Fructose) 0.002 M, Vmax/Km(UTP) 0.26 katal M^-1 g^-1, Vmax 8.334e-05 katal g^-1
  - UTP + Fructose => Fructose 6-phosphate + UDP; rate law Michaelis-Menten; pH 8.5, 25 °C; Km(UTP) 0.000228 M, concentration(Fructose) 0.002 M, Vmax/Km(UTP) 0.07333 katal M^-1 g^-1, Vmax 1.667e-05 katal g^-1